PCDHA11 (protocadherin alpha 11)
Signalling relations curated in SPIKE. Organism: Homo sapiens.

Interacts with: CRK [PMID 17474147]; AHSA1 [PMID 17474147]